6-amino-6-deoxyfutalosine ribohydrolase
KEGG reaction R10668

Equation
6-Amino-6-deoxyfutalosine + H2O <=> Dehypoxanthine futalosine + Adenine

Compounds
- H2O (C00001, H2O)
- Adenine (C00147, C5H5N5)
- Dehypoxanthine futalosine (C17010, C14H16O7)
- 6-Amino-6-deoxyfutalosine (C20773, C19H19N5O6)

Substrate-product pairs
- Adenine / 6-Amino-6-deoxyfutalosine (RC00063)
- Dehypoxanthine futalosine / 6-Amino-6-deoxyfutalosine (RC00318)

Pathways
- Ubiquinone and other terpenoid-quinone biosynthesis (map00130)
- Metabolic pathways (map01100)
- Biosynthesis of secondary metabolites (map01110)
- Biosynthesis of cofactors (map01240)

Modules
- Menaquinone biosynthesis, modified futalosine pathway (M00931)

Enzymes
- aminodeoxyfutalosine nucleosidase (EC 3.2.2.30)

Orthologs
- adenosylhomocysteine/aminodeoxyfutalosine nucleosidase (K18284)

Cross-references
- RHEA: 33082
